RHEA:51440: (9Z,12Z,15Z)-octadecatrienoate + O2 = (11S)-hydroperoxy-(9Z,12Z,15Z)-octadecatrienoate

Participants:
- (9Z,12Z,15Z)-octadecatrienoate [α-linolenate]: CHEBI:32387; formula C18H29O2, charge -1; SMILES CC/C=C\C/C=C\C/C=C\CCCCCCCC(=O)[O-]
- O2 [dioxygen]: CHEBI:15379; formula O2, charge 0; SMILES O=O
- (11S)-hydroperoxy-(9Z,12Z,15Z)-octadecatrienoate [(9Z,11S,12Z,15Z)-11-hydroperoxyoctadecatrienoate]: CHEBI:134110; formula C18H29O4, charge -1; SMILES CC/C=C\C/C=C\[C@H](/C=C\CCCCCCCC(=O)[O-])OO
Reaction SMILES (left to right): CC/C=C\C/C=C\C/C=C\CCCCCCCC(=O)[O-].O=O>>CC/C=C\C/C=C\[C@H](/C=C\CCCCCCCC(=O)[O-])OO
Status: approved, chemically balanced.

Enzymes curated in Swiss-Prot (3 proteins, 3 organisms):
- Fusarium oxysporum (strain Fo5176) (Fusarium vascular wilt): FOXB_09004, Manganese lipoxygenase (F9FRH4; experimental; PMID:26113537)
- Gaeumannomyces avenae (Oat take-all root rot fungus) (Gaeumannomyces graminis var. avenae): Manganese lipoxygenase (Q8X151; experimental; PMID:15629124)
- Gaeumannomyces tritici (Wheat and barley take-all root rot fungus) (Gaeumannomyces graminis var. tritici): Manganese lipoxygenase (Q8X150; by similarity)

Literature: PMID:26113537, PMID:15629124
